MNXR149487: taxa-4(20),11-dien-5alpha-yl acetate,[reduced NADPH---hemoprotein reductase]:oxygen oxidoreductase (10beta-hydroxylating)

Reaction: 10beta-hydroxytaxa-4(20),11-dien-5alpha-yl acetate (MNXM1618) + [Oxidized NADPH---hemoprotein reductase] (MNXM729103) + H2O (WATER) = taxa-4(20),11-dien-5alpha-yl acetate (MNXM1951) + [Reduced NADPH---hemoprotein reductase] (MNXM728239) + O2 (MNXM735438)
Not balanced or not checked.
Compounds:
- 10beta-hydroxytaxa-4(20),11-dien-5alpha-yl acetate (MNXM1618; chebi:50436), C22H34O3, charge 0, SMILES C=C1[C@@H](OC(C)=O)CC[C@@]2(C)C[C@H](O)C3=C(C)CC[C@@H](C[C@H]12)C3(C)C
- [Oxidized NADPH---hemoprotein reductase] (MNXM729103; keggC:C03161)
- H2O (WATER; mnx:WATER), H2O, charge 0, SMILES [H]O[H]
- taxa-4(20),11-dien-5alpha-yl acetate (MNXM1951; chebi:30042), C22H34O2, charge 0, SMILES C=C1[C@@H](OC(C)=O)CC[C@@]2(C)CCC3=C(C)CC[C@@H](C[C@H]12)C3(C)C
- [Reduced NADPH---hemoprotein reductase] (MNXM728239; keggC:C03024)
- O2 (MNXM735438; chebi:15379), O2, charge 0, SMILES O=O
EC numbers: 1.14.14.105 (taxane 10beta-hydroxylase)

The same reaction in each source database:
- KEGG R06309 (taxa-4(20),11-dien-5alpha-yl acetate,[reduced NADPH---hemoprotein reductase]:oxygen oxidoreductase (10beta-hydroxylating)): Taxa-4(20),11(12)-dien-5alpha-yl acetate + [Reduced NADPH---hemoprotein reductase] + Oxygen <=> Taxa-4(20),11(12)-dien-5alpha-acetoxy-10beta-ol + [Oxidized NADPH---hemoprotein reductase] + H2O
